The Endoplasmic Reticulum (ER)-Plasma Membrane (PM) Junctional Competence Regulator (TMEM110) Family (TC 8.A.65)

Transporter Classification Database family. Class 8: Accessory Factors Involved in Transport; subclass 8.A: Auxiliary transport proteins.

The stromal interaction molecule (STIM)-ORAI calcium release-activated calcium modulator (ORAI) pathway (TC# 1.A.52) controls store-dependent calcium entry, a major mechanism of physiological calcium signaling in mammalian cells. The core elements of the pathway are the regulatory protein STIM1, located in the endoplasmic reticulum (ER) membrane, the calcium channel ORAI1 in the plasma membrane (PM), and sites of close contact between the ER and the plasma membrane that permit the two proteins to interact. Research on calcium signaling has centered on STIM1, ORAI1, and a few proteins that directly modulate STIM-ORAI function. Proteins that organize ER-PM junctions for STIM-ORAI-dependent calcium signaling include an ER-resident membrane protein, transmembrane protein 110 (TMEM110). It regulates the long-term maintenance of ER-plasma membrane junctions and the short-term physiological remodeling of the junctions during store-dependent calcium signaling (Quintana et al. 2015).